Pathway figure: Combined transcriptomic and metabolomic analysis of alginate oligosaccharides alleviating salt stress in rice seedlings
Paper: Combined transcriptomic and metabolomic analysis of alginate oligosaccharides alleviating salt stress in rice seedlings. You-Wei Du, et al. BMC Plant Biol. 2023;23:455. PMC10540332, F7
Text mining of the figure suggests these Homo sapiens genes: PEPB, LAP3, PEPD

Caption: Enrichment pathway of genes and metabolites in FL478 under salt stress mediated by alginate oligosaccharides. Glutathione metabolic pathway (A). Ascorbic acid and erythrosine metabolic pathway (B). The red highlighted areas in A and B represent significantly upregulated genes or metabolite levels. Blue represents significantly downregulated genes or metabolites with reduced abundance. Used with permission of Kanehisa Laboratories
